Kinetic measurements of one enzymatic reaction
Baliospermum montanum: (S)-hydroxynitrile lyase (EC 4.1.2.47), bmhnl (D1MX73). Source: S-selective hydroxynitrile lyase from a plant Baliospermum montanum: molecular characterization of recombinant enzyme (PMID 21352863).
  forward direction; tissue leaf; rate law Michaelis-Menten; recombinant; pH 4, 25 °C; kcat/Km(4-Bromobenzaldehyde) 760 M^-1 s^-1, kcat 7.38 s^-1, Vmax 0.00025 mol s^-1 g^-1, Km(4-Bromobenzaldehyde) 0.0097 M

Reaction: Cyanide + 4-Bromobenzaldehyde <-> (2S)-Hydroxy-(4-bromophenyl)acetonitrile (SABIO-RK)